ezh2 (ZFIN:ZDB-GENE-041111-259)
GO-CAM causal activity model. Organism: Danio rerio.

Annotated activities:
- ezh2 has histone H3K27 methyltransferase activity [mutant phenotype: PMID 28887218]
- ezh2 acts causally upstream of or within digestive tract development [mutant phenotype: PMID 27145952]
- ezh2 acts causally upstream of or within tissue homeostasis [mutant phenotype: PMID 27145952]
- ezh2 acts causally upstream of or within heart development [mutant phenotype: PMID 27145952]
- ezh2 acts causally upstream of or within fin regeneration [mutant phenotype: PMID 28887218]